A lipid-related gene of Homo sapiens (LIPID MAPS Proteome Database).

Summary: This gene encodes a protein with similarity to the estrogen receptor. Its function is unknown; however, a similar protein in mouse plays an essential role in placental development. [provided by RefSeq, Jul 2008]
Disease: Deafness, autosomal recessive, 35 (DFNB35) [MIM
Function: Nuclear receptor, may regulate ESR1 transcriptional activity. Induces the expression of PERM1 in the skeletal muscle.
Ptm: Acetylated by PCAF/KAT2 (in vitro).
Similarity: Belongs to the nuclear hormone receptor family. NR3 subfamily.
Similarity: Contains 1 nuclear receptor DNA-binding domain.
Subcellular Location: Nucleus {ECO
Subunit: Binds DNA as a monomer.
KEGG pathways: Signaling pathways regulating pluripotency of stem cells
GO function: ligand-activated sequence-specific DNA binding RNA polymerase II transcription factor activity (TAS); RNA polymerase II distal enhancer sequence-specific DNA binding (ISS); sequence-specific DNA binding (IDA); steroid binding (IEA); steroid hormone receptor activity (IEA); transcription coactivator activity (ISS); transcription factor binding (ISS); zinc ion binding (IEA)
GO process: gene expression (TAS); intracellular receptor signaling pathway (TAS); positive regulation of transcription from RNA polymerase II promoter (ISS); regulation of transcription, DNA-templated (IDA); stem cell maintenance (IEA); transcription initiation from RNA polymerase II promoter (TAS); trophectodermal cell proliferation (IEA); trophectodermal cellular morphogenesis (IEA)
GO component: nucleoplasm (TAS); nucleus (ISS)
Domains: Nuclear hormone receptor, ligand-binding; Nuclear hormone receptor, ligand-binding, core; Oestrogen receptor/oestrogen-related receptor; Oestrogen-related receptor; Steroid hormone receptor; Zinc finger, NHR/GATA-type; Zinc finger, nuclear hormone receptor-type

Together, these records describe ESRRB, estrogen-related receptor beta (Homo sapiens).